The chromosomal instability (CIN) pathway (see text for details)
Apoptosis and colorectal cancer. A J M Watson. Gut. 2004 Nov;53(11):1701-1709. PMC1774275, F4

Text mining of the figure suggests these Homo sapiens genes: BUB1, LEF1, APC
